benzoate/toluate 1,2-dioxygenase subunit beta
KEGG ortholog K05550
Symbol: benB-xylY
EC: 1.14.12.10, 1.14.12.-

## Reactions catalysed
  Toluate + Oxygen + NADH + H+ <=> cis-1,2-Dihydroxy-4-methylcyclohexa-3,5-diene-1-carboxylate + NAD+ (R05290)
  Toluate + Oxygen + NADPH + H+ <=> cis-1,2-Dihydroxy-4-methylcyclohexa-3,5-diene-1-carboxylate + NADP+ (R05291)
  o-Toluate + Oxygen + NADH + H+ <=> 1,2-Dihydroxy-6-methylcyclohexa-3,5-dienecarboxylate + NAD+ (R05428)
  Benzoate + NADH + H+ + Oxygen <=> (1R,6S)-1,6-Dihydroxycyclohexa-2,4-diene-1-carboxylate + NAD+ (R05621)
  Benzoate + NADPH + H+ + Oxygen <=> (1R,6S)-1,6-Dihydroxycyclohexa-2,4-diene-1-carboxylate + NADP+ (R05622)
  m-Methylbenzoate + NADH + Oxygen + H+ <=> 1,6-Dihydroxy-5-methylcyclohexa-2,4-dienecarboxylate + NAD+ (R05665)
  2-Fluorobenzoate + NADH + H+ + Oxygen <=> 2-Fluorocyclohexadiene-cis,cis-1,2-diol-1-carboxylate + NAD+ (R08100)
  2-Fluorobenzoate + NADH + H+ + Oxygen <=> 6-Fluorocyclohexadiene-cis,cis-1,2-diol-1-carboxylate + NAD+ (R08101)
  3-Fluorobenzoate + NADH + Oxygen + H+ <=> 3-Fluorocyclohexadiene-cis,cis-1,2-diol-1-carboxylate + NAD+ (R08108)
  3-Fluorobenzoate + NADH + H+ + Oxygen <=> 5-Fluorocyclohexadiene-cis,cis-1,2-diol-1-carboxylate + NAD+ (R08109)
  4-Fluorobenzoate + NADH + H+ + Oxygen <=> 4-Fluorocyclohexadiene-cis,cis-1,2-diol-1-carboxylate + NAD+ (R08110)

## Pathways
  Benzoate degradation (map00362)
  Fluorobenzoate degradation (map00364)
  Xylene degradation (map00622)
  Metabolic pathways (map01100)
  Microbial metabolism in diverse environments (map01120)
  Degradation of aromatic compounds (map01220)

## Modules
  Benzoate degradation, benzoate => catechol / methylbenzoate => methylcatechol (M00551)

## Functional classification
  Enzymes > 1. Oxidoreductases > 1.14  Acting on paired donors, with incorporation or reduction of molecular oxygen > 1.14.12  With NADH or NADPH as one donor, and incorporation of two atoms of oxygen into the other donor > 1.14.12.10  benzoate 1,2-dioxygenase
  Dioxygenases [br01602.html] > Dioxygenases in aromatic ring cleavage

## Genes in model organisms
  Pseudomonas aeruginosa PAO1: xylY

## Cross-references
  COG: COG5517
  GO: 0018623 0018611

## References
  Neidle E et al. cis-diol dehydrogenases encoded by the TOL pWW0 plasmid xylL gene and the Acinetobacter calcoaceticus chromosomal benD gene are members of the short-chain alcohol dehydrogenase superfamily. Eur J Biochem 204:113-20 (1992) PMID:1740120
  Harayama S et al. Potential DNA slippage structures acquired during evolutionary divergence of Acinetobacter calcoaceticus chromosomal benABC and Pseudomonas putida TOL pWW0 plasmid xylXYZ, genes encoding benzoate dioxygenases. J Bacteriol 173:7540-8 (1991) PMID:1938949
